MNXR181919: aldehyde dehydrogenase [NAD(P)+]

Reaction: neoabietadienal (MNXM165010) + NADP(+) (MNXM5) + H2O (WATER) = (11Z, 13Z)-icosa-11,13-dienoate (MNXM40789) + NADPH (MNXM738702)
Not balanced or not checked.
Compounds:
- neoabietadienal (MNXM165010; metacycM:CPD-8711), C20H30O, charge 0, SMILES CC(C)=C1C=C2CCC3[C@](C)(CCC[C@@]3(C)C=O)[C@H]2CC1
- NADP(+) (MNXM5; chebi:58349), C21H25N7O17P3, charge -3, SMILES NC(=O)C1=CC=C[N+]([C@@H]2O[C@H](COP(=O)([O-])OP(=O)([O-])OC[C@H]3O[C@@H](N4C=NC5=C4N=CN=C5N)[C@H](OP(=O)([O-])[O-])[C@@H]3O)[C@@H](O)[C@H]2O)=C1
- H2O (WATER; mnx:WATER), H2O, charge 0, SMILES [H]O[H]
- (11Z, 13Z)-icosa-11,13-dienoate (MNXM40789; metacycM:CPD-9792), C20H35O2, charge -1, SMILES CCCCCC/C=C\C=C/CCCCCCCCCC(=O)[O-]
- NADPH (MNXM738702; chebi:57783), C21H26N7O17P3, charge -4, SMILES NC(=O)C1=CN([C@@H]2O[C@H](COP(=O)([O-])OP(=O)([O-])OC[C@H]3O[C@@H](N4C=NC5=C4N=CN=C5N)[C@H](OP(=O)([O-])[O-])[C@@H]3O)[C@@H](O)[C@H]2O)C=CC1
EC numbers: 1.2.1.5 (aldehyde dehydrogenase [NAD(P)(+)])

The same reaction in each source database:
- ModelSEED rxn36609 (aldehyde dehydrogenase [NAD(P)+]; ALDEHYDE-DEHYDROGENASE-NADORNOP+-RXN.c.metaexp.CPD-8711_CPD-9792_NADP_NADPH; ALDH; aldehyde:NAD(P)+ oxidoreductase): H2O + NADP + 4 H+ + neoabietadienal = NADPH + 11Z, 13Z-eicosadienoate
